fluprostenol
Rattus norvegicus, Comparative Toxicogenomics Database, MeSH C006326

Fluprostenol results in decreased expression of mRNA:
- Fgfr2 (PMID 15654655)
